Pathway figure: Cellular and molecular regulatory pathways of ginkgolic acid biosynthesis in the episperm of G
Paper: Single-nucleus sequencing and spatial metabolomics analysis reveal the regulatory mechanism of ginkgolic acid biosynthesis in the episperm of Ginkgo biloba. Zhi Feng, et al. Hortic Res. 2026 Jun;13(6). PMC13249510, F5

Caption: The cellular and molecular regulatory pathways of ginkgolic acid biosynthesis in the episperm of G. biloba seed
